Mechanism of pyruvate pathway regulation in different culture conditions of Pichia pastoris producing antibody fragment scFv anti-LDL(−)
Free fatty acids reduce metabolic stress and favor a stable production of heterologous proteins in Pichia pastoris. Andrea B. Zepeda, et al. Braz J Microbiol. 2018 Oct-Dec;49(4):856-864. PMC6175731, F9

Mechanism of pyruvate pathway regulation in different culture conditions of Pichia pastoris producing antibody fragment scFv anti-LDL(−). Gray boxes explain the pathway favored in the culture at 18 °C + 1.5%M, the white boxes explain the pathway favored in the other cultures. PDK1: pyruvate dehydrogenase kinase 1; PDH: pyruvate dehydrogenase; PDC: pyruvate decarboxylase; ALDH: acetaldehyde dehydrogenase; LDH: lactate dehydrogenase; ADH: alcohol dehydrogenase; ATP: adenosine triphosphate; PUFA: polyunsaturated fatty acids; ScFv: antibody fragment scFv anti-LDL(−).
